ZDB-PUB-171204-8
GO-CAM causal activity model. Organism: Danio rerio.
Gene products: eomesa, mxtx2, nanog

Steps, upstream to downstream:
1. activity of nanog [PMID 29180568]
   is causally upstream of or within step 3 (mxtx2 sequence-specific DNA binding) [PMID 29180568]; step 2 (regulation of gene expression) [PMID 29180568]

2. regulation of gene expression
   input: mxtx2 [PMID 29180568]

3. sequence-specific DNA binding, enabled by mxtx2 [PMID 22421047, PMID 23950494]
   part of: regulation of transcription by RNA polymerase II [PMID 29180568]
   is causally upstream of epiboly [PMID 29180568]

4. activity of nanog [PMID 29180568]
   is causally upstream of step 5 (eomesa activity) [PMID 29180568]
   is causally upstream of or within step 6 (negative regulation of DNA-templated transcription) [PMID 29180568]

5. activity of eomesa [PMID 29180568]
   is causally upstream of or within epiboly [PMID 29180568]

6. negative regulation of DNA-templated transcription
   input: eomesa [PMID 29180568]

7. activity of nanog [PMID 29180568]
   is causally upstream of or within step 8 (cortical microtubule organization) [PMID 29180568]

8. cortical microtubule organization
   occurs in: yolk [PMID 29180568]
   part of: epiboly [PMID 29180568]

9. activity of nanog [PMID 29180568]
   is causally upstream of or within step 10 (actin cytoskeleton organization) [PMID 29180568]

10. actin cytoskeleton organization
   occurs in: yolk syncytial layer [PMID 29180568]
   part of: epiboly [PMID 29180568]